Death Receptor Signaling

Organism: Homo sapiens
Source: Reactome R-HSA-73887; GO: cell surface receptor signaling pathway (GO:0007166)

The death receptors (DR), all cell-surface receptors, that belong to the TNF receptor superfamily (TNFRSF). The term death receptor refers to those members of the TNFRSF that contain a "death domain" (DD) within their cytoplasmic tail which provides the capacity for protein–protein interactions with other DD-containing proteins suach as FADD. The main signals transmitted from TNF death receptors such as TNFR1, TRAIL-R, and CD95/FAS in response to their cognate ligand binding result in an apoptotic signaling pathway characterized by direct activation of intracellular cysteine proteases (caspases), without directly involving the mitochondrial death pathway. However, these death receptors have also been shown to initiate survival signals via the activation of transcription factors NFκappaB and AP1. This project describes an assembly of the death-inducing signaling complex (DISC) downstream of TNFR1, TRAIL-R, and CD95/FAS and shows protein composition and stoichiometry within the DISC. However, the DISC signaling complex may vary in its components stoichiometry. DR signaling may trigger formation of higher order receptor structures or signaling through rearrangement of receptor chains, which is not reflected here. The project also describes neuron-type-specific signaling by the p75NTR death receptor (also known as NGFR) that can regulate a number of different biological activities in response to ligand binding, including cell death and/or survival, axonal growth and synaptic plasticity.

Parent pathway: Signaling Pathways
Child pathways:
- TRAIL signaling
- p75 NTR receptor-mediated signalling
- FasL/ CD95L signaling
- TNF signaling

Genes (sub-pathways included) (159): 4860, 5004, 6774, 6776, 6789, AATF, ABR, ADAM17, AKAP13, APH1A, APH1B, ARHGDIA, ARHGEF1, ARHGEF10, ARHGEF10L, ARHGEF11, ARHGEF12, ARHGEF15, ARHGEF16, ARHGEF17, ARHGEF18, ARHGEF19, ARHGEF2, ARHGEF26, ARHGEF3, ARHGEF33, ARHGEF35, ARHGEF37, ARHGEF38, ARHGEF39, ARHGEF4, ARHGEF40, ARHGEF5, ARHGEF6, ARHGEF7, ARHGEF9, BAD, BAG4, BCL2L11, BEX3, BIRC2, BIRC3, CASP10, CASP2, CASP3, CASP8, CFLAR, CHUK, CLIP3, CYLD, ECT2, FADD, FAS, FASLG, FGD1, FGD2, FGD3, FGD4, GNA13, HDAC1, HDAC2, HDAC3, IKBKB, IKBKE, IKBKG, IRAK1, ITGB3BP, ITSN1, KALRN, LINGO1, MADD, MAG, MAGED1, MAP3K7, MAPK8, MAPKAPK2, MCF2, MCF2L, MIB2, MYD88, NCSTN, NET1, NFKB1, NFKBIA, NGEF, NGF, NGFR, NSMAF, OBSCN, OMG, OPTN, OTUD1, OTUD7B, OTULIN, PLEKHG2, PLEKHG5, PRDM4, PREX1, PRKCI, PSEN1, PSEN2, PSENEN, RAC1, RACK1, RASGRF2, RBCK1, RELA, RHOA, RIPK1, RIPK2, RNF31, RPS27A, RTN4, SHARPIN, SMPD2, SMPD3, SORCS3, SOS1, SOS2, SPATA2, SPPL2A, SPPL2B, SQSTM1, STUB1, TAB1, TAB2, TAB3, TAX1BP1, TBK1, TIAM1, TIAM2, TNF, TNFAIP3, TNFRSF10A, TNFRSF10B, TNFRSF10D, TNFRSF1A, TNFSF10, TRADD, TRAF1, TRAF2, TRAF6, TRIO, UBA52, UBB, UBC, UBE2D1, UBE2D2, UBE2D3, UBE2L3, ULK1, USP2, USP21, USP4, VAV1, VAV2, VAV3, XIAP, YWHAE
Vaccinia virus WR genes: OPG199
Cowpox virus (Brighton Red) genes: OPG199
Human herpesvirus 5 strain AD169 genes: UL36